EC 4.1.1.7: benzoylformate decarboxylase

Reaction catalysed:
- phenylglyoxylate + H(+) = benzaldehyde + CO2
Other names: benzoylformate carboxy-lyase
Class: Lyases (EC 4.-.-.-) > Carbon-carbon lyases (EC 4.1.-.-) > Carboxy-lyases (EC 4.1.1.-)
Rhea reactions: phenylglyoxylate + H(+) = benzaldehyde + CO2 (RHEA:23368)
Cofactors recorded on its proteins: Ca(2+) (2), thiamine diphosphate (2), Mg(2+) (2)
Pathways recorded on its proteins:
- Aromatic compound metabolism; (R)-mandelate degradation; benzoate from (R)-mandelate (2)

Swiss-Prot proteins (2 in 2 organisms):
- Pseudomonas aeruginosa (strain ATCC 15692 / DSM 22644 / CIP 104116 / JCM 14847 / LMG 12228 / 1C / PRS 101 / PAO1): mdlC (Q9HUR2)
- Pseudomonas putida (Arthrobacter siderocapsulatus): mdlC (P20906)
